Cholesterol biosynthesis with skeletal dysplasias
Organism: Homo sapiens. WikiPathways WP4804.
Classified as: genetic disease; cholesterol biosynthetic pathway; disease pathway

Issue: Unable to find 4,4,14-alpha-trimethylcholesta-8(9)-en-3beta-ol from metabolite databases.

Taken from Radiographic features of the skeleton in disorders of post-squalene cholesterol biosynthesis by Rossi M, Hall CM, Bouvier R, Collardeau-Frachon S, Le Breton F, Bucourt M, Cordier MP, Vianey-Saban C, Parenti G, Andria G, Le Merrer M, Edery P, Offiah AC.

Linked with a dotted arrow to the GeneProduct nodes are diseases caused by mutation in the respective gene.

Steps of the pathway (the order is not curated; it follows the arrows of the diagram):
1. DHCR24 leads to OMIM:602398 Desmosterolosis (dashed line)
2. Lanosterol is converted to Metabolite (catalysed by DHCR24)
3. Lanosterol is converted to 4,4-dimethyl-5alpha-cholesta-8,14,24-trien-3beta-ol (catalysed by CYP51A1)
4. Metabolite is converted to 4,4-Dimethylcholesta-8(9),14-dien-3beta-ol (catalysed by CYP51A1)
5. 4,4-Dimethylcholesta-8(9),14-dien-3beta-ol is converted to 4,4-dimethyl-5alpha-cholest-8-en-3beta-ol (catalysed by LBR)
6. 4,4-dimethyl-5alpha-cholest-8-en-3beta-ol is converted to (5alpha)-cholest-8-en-3beta-ol (catalysed by NSDHL)
7. (5alpha)-cholest-8-en-3beta-ol is converted to Lathosterol (catalysed by EBP)
8. (5alpha)-cholest-8-en-3beta-ol is converted to 8-Dehydrocholesterol (catalysed by SC5D)
9. Lathosterol is converted to 7-Dehydrocholesterol (catalysed by SC5D)
10. 7-Dehydrocholesterol is converted to Cholesterol (catalysed by DHCR7)
11. 7-Dehydrocholesterol is converted to Vitamin D
12. 8-Dehydrocholesterol <=> 7-Dehydrocholesterol (catalysed by EBP)
13. 4,4-dimethyl-5alpha-cholesta-8,14,24-trien-3beta-ol is converted to 4,4-Dimethylcholesta-8(9),14-dien-3beta-ol (catalysed by DHCR24)
14. 4,4-dimethyl-5alpha-cholesta-8,14,24-trien-3beta-ol leads to 14-Demethyllanosterol (catalysed by LBR)
15. 14-Demethyllanosterol is converted to 4,4-dimethyl-5alpha-cholest-8-en-3beta-ol (catalysed by DHCR24)
16. 14-Demethyllanosterol is converted to Zymosterol (catalysed by NSDHL)
17. Zymosterol is converted to (5alpha)-cholest-8-en-3beta-ol (catalysed by DHCR24)
18. Zymosterol leads to (3beta,5alpha)-cholesta-7,24-dien-3-ol (catalysed by EBP)
19. (3beta,5alpha)-cholesta-7,24-dien-3-ol is converted to Lathosterol (catalysed by DHCR24)
20. (3beta,5alpha)-cholesta-7,24-dien-3-ol leads to 7-Dehydrodesmosterol (catalysed by SC5D)
21. 7-Dehydrodesmosterol is converted to 7-Dehydrocholesterol (catalysed by DHCR24)
22. 7-Dehydrodesmosterol leads to Desmosterol (catalysed by DHCR7)
23. Desmosterol is converted to Cholesterol (catalysed by DHCR24)
24. LBR leads to OMIM:215140 Greenberg dysplasia (dashed line)
25. NSDHL leads to OMIM:308050 Congenital hemidysplasia with ichthyosiform erythroderma and limb defects (dashed line)
26. EBP leads to OMIM:302960 Chondrodysplasia punctata 2, X-linked dominant (dashed line)

Gene products (7): DHCR24, DHCR7, LBR, SC5D, CYP51A1, NSDHL, EBP

Small molecules: 4,4-Dimethylcholesta-8(9),14-dien-3beta-ol (HMDB0060147), Cholesterol (CHEBI:16113), Zymosterol (CHEBI:18252), 7-Dehydrodesmosterol (CHEBI:27910), 8-Dehydrocholesterol (HMDB0002027), Lanosterol (CHEBI:16521), 4,4-dimethyl-5alpha-cholest-8-en-3beta-ol (CHEBI:87044), Vitamin D (CHEBI:27300), 4,4-dimethyl-5alpha-cholesta-8,14,24-trien-3beta-ol (CHEBI:17813), Desmosterol (CHEBI:17737), Metabolite, 14-Demethyllanosterol (CHEBI:18364), 7-Dehydrocholesterol (CHEBI:17759), (5alpha)-cholest-8-en-3beta-ol (CHEBI:16608), Lathosterol (CHEBI:17168), (3beta,5alpha)-cholesta-7,24-dien-3-ol (CHEBI:16290)

References:
- Rossi M et al. (2015) Radiographic features of the skeleton in disorders of post-squalene cholesterol biosynthesis. Pediatr Radiol. PMID 25646736